PET9 (SGD:S000000126)
Organism: Saccharomyces cerevisiae S288C
Type: Gene Ontology causal activity model

Annotated activities:
- PET9 has ATP:ADP antiporter activity [direct assay: PMID 8476415]
- PET9 has cardiolipin binding [mutant phenotype: PMID 38839991]
- PET9 acts in apoptotic process [mutant phenotype: PMID 17822411]
- PET9 acts in aerobic respiration [mutant phenotype: PMID 2167309]
- PET9 acts in ADP transport [direct assay: PMID 8476415]
- PET9 acts in ATP transport [direct assay: PMID 8476415]
- PET9 acts in mitochondrial transport [mutant phenotype: PMID 2167309]
- PET9 acts in transmembrane transport [direct assay: PMID 8476415]
- PET9 acts causally upstream of or within ATP transport (occurs in peroxisomal membrane) [genetic interaction: PMID 35127709]
- PET9 acts in anaerobic respiration [genetic interaction: PMID 1915842]
- PET9 acts in heme transport [mutant phenotype: PMID 18728780]
Other statements:
- PET9 (located in mitochondrial inner membrane) [direct assay: PMID 795470]
- PET9 (located in mitochondrion) [high throughput direct assay: PMID 24769239]